Organism: Aotus nancymaae (Ma's night monkey)

Member: Galactoside alpha-(1,2)-fucosyltransferase 1, gene FUT1, UniProt Q866E7, EC 2.4.1.69, 2.4.1.344
  a beta-D-galactosyl-(1->4)-N-acetyl-beta-D-glucosaminyl derivative + GDP-beta-L-fucose = an alpha-L-Fuc-(1->2)-beta-D-Gal-(1->4)-beta-D-GlcNAc derivative + GDP + H(+) [RHEA:50668]
  a ganglioside GA1 + GDP-beta-L-fucose => a ganglioside Fuc-GA1 + GDP + H(+) [RHEA:48320]
  a beta-D-Gal-(1->3)-beta-D-GlcNAc-(1->3)-beta-D-Gal-(1->4)-beta-D-Glc-(1<->1')-Cer(d18:1(4E)) + GDP-beta-L-fucose => alpha-L-fucosyl-(1->2)- beta-D-galactosyl-(1->3)-N-acetyl-beta-D-glucosaminyl-(1->3)-beta-D-galactosyl-(1->4)-beta-D-glucosyl-(1<->1')-N-acylsphing-4-enine + GDP + H(+) [RHEA:32175]
  a neolactoside nLc4Cer(d18:1(4E)) + GDP-beta-L-fucose => a neolactoside IV(2)-alpha-Fuc-nLc4Cer(d18:1(4E)) + GDP + H(+) [RHEA:48304]
  a ganglioside GM1 + GDP-beta-L-fucose => a ganglioside Fuc-GM1 + GDP + H(+) [RHEA:48292]
  beta-D-galactosyl-(1->3)-N-acetyl-D-galactosamine + GDP-beta-L-fucose => alpha-L-fucosyl-(1->2)-beta-D-galactosyl-(1->3)-N-acetyl-D-galactosamine + GDP + H(+) [RHEA:62964]
  Location: Golgi apparatus, Golgi stack membrane; Single-pass type II membrane protein
  Function: Catalyzes the transfer of L-fucose, from a guanosine diphosphate-beta-L-fucose, to the terminal galactose residue of glycoconjugates through an alpha(1,2) linkage leading to H antigen synthesis that is an intermediate substrate in the synthesis of ABO blood group antigens. H antigen is essential for maturation of the glomerular layer of the main olfactory bulb, in cell migration and early cell-cell contacts during tumor associated angiogenesis (By similarity). Preferentially fucosylates soluble lactose and to a lesser extent fucosylates glycolipids gangliosides GA1 and GM1a (By similarity).
  Evidence for the pathway: by similarity

Pathway: protein glycosylation (protein modification) in Aotus nancymaae (Ma's night monkey).
